tetraethyl pyrophosphate
Colossoma macropomum, Comparative Toxicogenomics Database, MeSH C005799

Tetraethyl pyrophosphate results in decreased activity of protein:
- ACHE (PMID 20872688)
